5 reactions in ModelSEED biochemistry, ordered through shared intermediates.

1. UDP-glucose + 5'-demethoxy-6-methoxypodophyllotoxin <=> UDP + H+ + 5'-demethoxy-6-methoxypodophyllotoxin 7-glucoside
  5'-demethoxy-6-methoxypodophyllotoxin glucosyltransferase, rxn41891; dG'0 -1.4 +/- 0.6 kcal/mol (eQuilibrator)
2. H2O + 6-methoxypodophyllotoxin 7-glucoside => D-Glucose + 6-methoxypodophyllotoxin
  6-methoxypodophyllotoxin 7-glucoside glucosidase, rxn41990; dG'0 -3.2 +/- 0.4 kcal/mol (eQuilibrator)
3. UDP-glucose + 6-methoxypodophyllotoxin <=> UDP + H+ + 6-methoxypodophyllotoxin 7-glucoside
  6-methoxypodophyllotoxin glucosyltransferase, rxn47285; dG'0 -1.4 +/- 0.6 kcal/mol (eQuilibrator)
4. H2O + podophyllotoxin 7-glucopyranoside => D-Glucose + Podophyllotoxin
  podophyllotoxin 7-glucoside glucosidase, rxn44935; dG'0 -3.2 +/- 0.4 kcal/mol (eQuilibrator)
5. UDP-glucose + Podophyllotoxin <=> UDP + H+ + podophyllotoxin 7-glucopyranoside
  podophyllotoxin glucosyltransferase, rxn45669; dG'0 -1.4 +/- 0.6 kcal/mol (eQuilibrator)

These steps belong to the MetaCyc pathway podophyllotoxin glucosides metabolism.
Classes: Lignan Biosynthesis; Metabolic Clusters; Phenylpropanoid Derivative Biosynthesis; Secondary Metabolite Biosynthesis